ASAH1 (Homo sapiens): relations recorded in KEGG
The pairs below are inferred automatically from reactions and complexes. Any citations are for those, not for the pair itself.

ASAH1 catalyses a step that follows the step catalysed by ACAA1; ACOT12; ACOT4; AWAT2; CHAT; CPT1A; CPT1B; CPT1C; CPT2; DLAT; ELOVL6; GCAT; GNPAT; GNPNAT1; LIPA; LPCAT3; LPGAT1; LPL; MBOAT1; MBOAT7; RPE65; SOAT1; TAFAZZIN.
ASAH1 catalyses a step that precedes the step catalysed by AACS; AASDHPPT; ACAA1; AWAT2; CPT1A; CPT1B; CPT1C; CPT2; DLAT; ELOVL6; GCAT; SOAT1.